CA 074 methyl ester
organism not stated, Comparative Toxicogenomics Database, MeSH C400541

CA 074 methyl ester results in decreased activity of protein:
- CTSB (PMID 19715609)
